Reaction: 9-cis-retinol [side 1] = 9-cis-retinol [side 2]
Mass and charge balanced. Transport between compartments.

The same reaction in each source database:
- BiGG: 9-cis-retinol [model boundary] = 9-cis-retinol [extracellular]

Names: 9-cis-retinol exchange

Source identifiers: BiGG EX_retinol_9_cis_e
MetaNetX MNXR143064
